Reaction: S-Adenosyl-L-methionine + p53-K372 <-> S-Adenosyl-L-homocysteine + p53-[monomethyl]K372 (SABIO-RK)
MetaNetX Reaction: MNXR172516

Homo sapiens: histone-lysine N-methyltransferase (EC 2.1.1.43), TP53 (P04637), SETD7 (Q8WTS6). Source: Structural basis for the methylation site specificity of SET7/9 (PMID 16415881).
  S-Adenosyl-L-methionine + p53-K372 => p53-[monomethyl]K372 + S-Adenosyl-L-homocysteine
  values for wildtype, pH 7.0, 30.0 °C: Km(p53-K372) 6.9e-05 M, Km(p53-K372) 0.0023 M, kcat(p53-K372) 0.02 s^-1, kcat/Km(p53-K372) 2.833e+08 M^-1 s^-1, kcat/Km(p53-K372) 8.667e+06 M^-1 s^-1, kcat/Km(p53-K372) 5e+04 M^-1 s^-1, kcat/Km(p53-K372) 1.333e+05 M^-1 s^-1
  values for mutant K317A, pH 7.0, 30.0 °C: Km(p53-K372) 7.4e-06 M, kcat(p53-K372) 0.01067 s^-1, kcat/Km(p53-K372) 1.433e+09 M^-1 s^-1
Homo sapiens: histone-lysine N-methyltransferase (EC 2.1.1.43), SETD7 (Q8WTS6), TP53 (P04637). Source: Structural basis for the methylation site specificity of SET7/9 (PMID 16415881).
  S-Adenosyl-L-methionine + p53-K372 => S-Adenosyl-L-homocysteine + p53-[monomethyl]K372; rate law Michaelis-Menten; recombinant; pH 7, 30 °C; Km(p53-K372) 6.9e-05 ± 9e-06 M, concentration(p53-K372) 5e-05 to 0.004 M, concentration(S-Adenosyl-L-methionine) 5e-05 M, kcat/Km(p53-K372) 2.833e+08 ± 5e+07 M^-1 s^-1, kcat 0.02 ± 0.001667 s^-1
  S-Adenosyl-L-methionine + p53-K372 => p53-[monomethyl]K372 + S-Adenosyl-L-homocysteine; rate law Michaelis-Menten; recombinant; pH 7, 30 °C; Km(p53-K372) 0.0023 ± 0.0002 M, concentration(p53-K372) 5e-05 to 0.004 M, kcat 0.02 ± 0.001667 s^-1, kcat/Km(p53-K372) 8.667e+06 ± 1e+06 M^-1 s^-1, concentration(S-Adenosyl-L-methionine) 5e-05 M
  p53-K372 + S-Adenosyl-L-methionine => S-Adenosyl-L-homocysteine + p53-[monomethyl]K372
  p53-K372 + S-Adenosyl-L-methionine => p53-[monomethyl]K372 + S-Adenosyl-L-homocysteine